# SGPP1 (Sphingosine-1-phosphate phosphatase 1, Q9BX95), Homo sapiens

Lipid metabolism enzyme curated in SwissLipids (SLP:000000158). Curated reactions: 3.

1. H2O + sphinganine 1-phosphate => octadecasphinganine + phosphate (RHEA:27515)
2. H2O + sphing-4-enine 1-phosphate => phosphate + sphing-4-enine (RHEA:27519)
3. H2O + sphinga-4E,14Z-dienine-1-phosphate => phosphate + sphinga-4E,14Z-dienine (RHEA:63949)